Organism: Homo sapiens
Source: UbiBrowser, known E3 ligase substrates

Substrates (1):
- MYOD1 (myogenic differentiation 1): PMID 19319192

E3 family: F-box
E3 ubiquitin ligase: FBXO34 (F-box protein 34)
